Biotin biosynthesis in Serratia marcescens

Class: Cofactor biosynthesis

Member: Malonyl-[acyl-carrier protein] O-methyltransferase, gene bioC, UniProt P36571, EC 2.1.1.197
  malonyl-[ACP] + S-adenosyl-L-methionine = malonyl-[ACP] methyl ester + S-adenosyl-L-homocysteine [RHEA:17105]
  Function: Converts the free carboxyl group of a malonyl-thioester to its methyl ester by transfer of a methyl group from S-adenosyl-L-methionine (SAM). It allows to synthesize pimeloyl-ACP via the fatty acid synthetic pathway.
  Evidence for the pathway: by sequence model
Member: 8-amino-7-oxononanoate synthase, gene bioF, UniProt P36570, EC 2.3.1.47
  6-carboxyhexanoyl-[ACP] + L-alanine + H(+) = (8S)-8-amino-7-oxononanoate + holo-[ACP] + CO2 [RHEA:42288]
  Cofactors: pyridoxal 5'-phosphate
  Evidence for the pathway: by sequence model
Member: Pimeloyl-[acyl-carrier protein] methyl ester esterase, gene bioH, UniProt Q8GHL1, EC 3.1.1.85
  6-carboxyhexanoyl-[ACP] methyl ester + H2O = 6-carboxyhexanoyl-[ACP] + methanol + H(+) [RHEA:42700]
  Location: Cytoplasm
  Evidence for the pathway: by sequence model

Sub-pathway: 7,8-diaminononanoate from 8-amino-7-oxononanoate (SAM route)
Step 1 of 1: Adenosylmethionine-8-amino-7-oxononanoate aminotransferase, gene bioA, UniProt P36568, EC 2.6.1.62
  (8S)-8-amino-7-oxononanoate + S-adenosyl-L-methionine = S-adenosyl-4-methylsulfanyl-2-oxobutanoate + (7R,8S)-7,8-diammoniononanoate [RHEA:16861]
  Cofactors: pyridoxal 5'-phosphate
  Location: Cytoplasm
  Function: Catalyzes the transfer of the alpha-amino group from S-adenosyl-L-methionine (SAM) to 7-keto-8-aminopelargonic acid (KAPA) to form 7,8-diaminopelargonic acid (DAPA). It is the only aminotransferase known to utilize SAM as an amino donor.
  Evidence for the pathway: by sequence model

Sub-pathway: biotin from 7,8-diaminononanoate
Step 1 of 2: ATP-dependent dethiobiotin synthetase BioD, gene bioD, UniProt P36572, EC 6.3.3.3
  (7R,8S)-7,8-diammoniononanoate + CO2 + ATP = (4R,5S)-dethiobiotin + ADP + phosphate + 3 H(+) [RHEA:15805]
  Cofactors: Mg(2+)
  Location: Cytoplasm
  Evidence for the pathway: by sequence model
Step 2 of 2: Biotin synthase, gene bioB, UniProt P36569, EC 2.8.1.6
  (4R,5S)-dethiobiotin + (sulfur carrier)-SH + 2 reduced [2Fe-2S]-[ferredoxin] + 2 S-adenosyl-L-methionine = (sulfur carrier)-H + biotin + 2 5'-deoxyadenosine + 2 L-methionine + 2 oxidized [2Fe-2S]-[ferredoxin] [RHEA:22060]
  Cofactors: [4Fe-4S] cluster, [2Fe-2S] cluster
  Evidence for the pathway: by sequence model
